Protein: Akt2 (AKT serine/threonine kinase 2)
Species: Rattus norvegicus
Database: PhosphoSitePlus regulatory sites
Protein type: EC 2.7.11.1; KINASE; Kinase, protein; Oncoprotein; Protein kinase, AGC; Protein kinase, Ser/Thr (non-receptor)
UniProt: P47197

Modified sites with a known effect (2):
- T309 phosphorylation: SDGATMKtFCGTPEY | domain Pkinase | function: activity, induced | note: Glucose uptake in skeletal muscles | PMID 22846604
- S474 phosphorylation: RTHFPQFsYSASIRE | domain Pkinase_C | function: activity, induced | note: Glucose uptake in skeletal muscles | PMID 22846604
